A KEGG ortholog group

## Pathways
  Autophagy - animal (map04140)
  Protein processing in endoplasmic reticulum (map04141)
  Apoptosis (map04210)
  Non-alcoholic fatty liver disease (map04932)
  Alzheimer disease (map05010)
  Parkinson disease (map05012)
  Amyotrophic lateral sclerosis (map05014)
  Huntington disease (map05016)
  Spinocerebellar ataxia (map05017)
  Pathways of neurodegeneration - multiple diseases (map05022)
  Lipid and atherosclerosis (map05417)

## Functional classification
  KEGG Orthology (KO) > Brite Hierarchies > Protein families: metabolism > Protein kinases
  Enzymes > 2. Transferases > 2.7  Transferring phosphorus-containing groups > 2.7.11  Protein-serine/threonine kinases > 2.7.11.1  non-specific serine/threonine protein kinase
  Protein kinases > Serine/threonine kinases: Other > IRE family

The ortholog described above: serine/threonine-protein kinase/endoribonuclease IRE1
KEGG ortholog K08852
Symbol: ERN1
EC: 2.7.11.1, 3.1.26.-

## Genes in model organisms
  Homo sapiens (human): ERN1
  Mus musculus (house mouse): Ern1
  Drosophila melanogaster (fruit fly): Ire1
  Caenorhabditis elegans (nematode): ire-1
  Saccharomyces cerevisiae (budding yeast): IRE1
  Arabidopsis thaliana (thale cress): IRE1A
  Rattus norvegicus (rat): Ern1
  Danio rerio (zebrafish): ern1, ern2
  Schizosaccharomyces pombe (fission yeast): ire1
  Oryza sativa japonica (Japanese rice): IRE1

## References
  Liu CY et al. Structure and intermolecular interactions of the luminal dimerization domain of human IRE1alpha. J Biol Chem 278:17680-7 (2003) doi:10.1074/jbc.M300418200
  Tirasophon W et al. A stress response pathway from the endoplasmic reticulum to the nucleus requires a novel bifunctional protein kinase/endoribonuclease (Ire1p) in mammalian cells. Genes Dev 12:1812-24 (1998) PMID:9637683
